Pathway figure: Proposed mode of action for RHOA to maintain TE characteristics in the expanding blastocyst
Paper: RHOA activity in expanding blastocysts is essential to regulate HIPPO-YAP signaling and to maintain the trophectoderm-specific gene expression program in a ROCK/actin filament-independent manner. Yusuke Marikawa, et al. Mol Hum Reprod. 2019 Feb;25(2):43-60. PMC6497036, F10
Text mining of the figure suggests these Homo sapiens genes: RHOA, AMOT, NF2

Caption: A proposed mode of action for RHOA to maintain TE characteristics in the expanding blastocyst. RHOA acts on two separate pathways to regulate maintenance of the TE. One pathway is to preserve the integrity of the blastocyst cavity, possibly either through modulation of actin filament or activation of ROCK. The other pathway is to retain the TE-specific gene expression program, through control of HIPPO-YAP signaling, which may involve the core components LATS/AMOT/NF2. TE-specific gene expression program may also have influence on the integrity of the blastocyst cavity. See Discussion and Table for further details.
